Organism: Shewanella baltica (strain OS155 / ATCC BAA-1091)

Sub-pathway: 7,8-dihydroneopterin triphosphate from GTP
Step 1 of 1: GTP cyclohydrolase 1, gene folE (Sbal_0372), UniProt A3CZJ1, EC 3.5.4.16
  GTP + H2O = 7,8-dihydroneopterin 3'-triphosphate + formate + H(+) [RHEA:17473]
  Evidence for the pathway: by sequence model

Pathway: 7,8-dihydroneopterin triphosphate biosynthesis (cofactor biosynthesis) in Shewanella baltica (strain OS155 / ATCC BAA-1091).
